Data on one enzyme class from the literature (BRENDA)
Reaction: CTP + alpha-D-glucose 1-phosphate = diphosphate + CDP-glucose

Natural substrates and products:
- CTP + alpha-D-glucose 1-phosphate -> diphosphate + CDP-glucose; Streptomyces sp. 139 [Qi 2009]
- CTP + D-glucose 1-phosphate <=> ? (branch-point in glucose 1-phosphate anabolism); Salmonella enterica subsp. enterica serovar Paratyphi A [Mayer 1965]
- CTP + D-glucose 1-phosphate <=> ? (first of five enzymes committed to CDP-D-abequose biosynthesis); Salmonella enterica [Lindqvist 1994]
- CTP + D-glucose 1-phosphate <=> ? (first step in biosynthesis of CDP-ascarylose); Yersinia pseudotuberculosis [Thorson 1994]

Substrates and products:
- CTP + alpha-D-glucose 1-phosphate -> diphosphate + CDPglucose (no substrate in the forward reaction: ATP, GTP); Yersinia pseudotuberculosis [Rubenstein 1974]
- CTP + alpha-D-glucose 1-phosphate -> diphosphate + CDPglucose (no substrate in the forward reaction: TTP); Yersinia pseudotuberculosis [Rubenstein 1974]
- CTP + alpha-D-glucose 1-phosphate -> diphosphate + CDPglucose (specific for CTP and alpha-D-glucose 1-phosphate); Streptomyces glaucescens, Streptomyces glaucescens GLA.0 [Beyer 1998]
- CTP + alpha-D-glucose 1-phosphate <=> diphosphate + CDP-glucose (the structure of the enzyme with bound MgCTP reveals that the binding pocket for the nucleotide is contained within one subunit rather than shared between two. Key side chains involved in nucleotide binding include Thr14, Arg15, Lys25, and Arg111); Salmonella enterica subsp. enterica serovar Typhi [Koropatkin 2005]
- CTP + alpha-D-glucose 1-phosphate <=> diphosphate + CDPglucose; Yersinia pseudotuberculosis [Thorson 1994]
- CTP + alpha-D-glucose 1-phosphate <=> diphosphate + CDPglucose (best substrates); Salmonella enterica [Lindqvist 1994]
- CTP + alpha-D-glucose 1-phosphate <=> diphosphate + CDPglucose (catalyzes bimolecular group transfer reaction); Salmonella enterica [Lindqvist 1994]
- CTP + alpha-D-glucose 1-phosphate <=> diphosphate + CDPglucose (highly specific); Azotobacter vinelandii, Azotobacter vinelandii O [Kimata 1966]
- CTP + alpha-D-glucose 1-phosphate <=> diphosphate + CDPglucose (no substrate in the forward reaction: ATP, GTP); Azotobacter vinelandii, Azotobacter vinelandii O, Salmonella enterica [Kimata 1966, Lindqvist 1994]
- CTP + alpha-D-glucose 1-phosphate <=> diphosphate + CDPglucose (no substrate in the forward reaction: D-ribose 1-phosphate); Salmonella enterica [Lindqvist 1994]
- CTP + alpha-D-glucose 1-phosphate <=> diphosphate + CDPglucose (no substrate in the forward reaction: GTP and D-mannose 1-phosphate); Salmonella enterica subsp. enterica serovar Paratyphi A [Mayer 1965]
- CTP + alpha-D-glucose 1-phosphate <=> diphosphate + CDPglucose (no substrate in the forward reaction: alpha-D-mannose 1-phosphate, N-acetyl-alpha-D-glucosamine 1-phosphate); Salmonella enterica subsp. enterica serovar Paratyphi A, Azotobacter vinelandii, Azotobacter vinelandii O, Salmonella enterica [Mayer 1965, Kimata 1966, Lindqvist 1994]
- CTP + alpha-D-glucose 1-phosphate <=> diphosphate + CDPglucose (no substrate in the forward reaction: dATP, dGTP, dCTP, D-ribitol 5-phosphate, L-glycerol 3-phosphate); Azotobacter vinelandii [Kimata 1966]
- CTP + alpha-D-glucose 1-phosphate <=> diphosphate + CDPglucose (no substrate in the forward reaction: dTTP, alpha-D-galactose 1-phosphate); Azotobacter vinelandii, Azotobacter vinelandii O, Salmonella enterica [Kimata 1966, Lindqvist 1994]
- CTP + alpha-D-glucose 1-phosphate <=> diphosphate + CDPglucose (no substrate in the reverse reaction: CDPparatose); Salmonella enterica subsp. enterica serovar Paratyphi A [Mayer 1965]
- CTP + alpha-D-glucose 1-phosphate <=> diphosphate + CDPglucose (no substrates in the reverse reaction: ADPglucose, dTDPglucose, UDPglucose); Salmonella enterica subsp. enterica serovar Paratyphi A, Azotobacter vinelandii, Azotobacter vinelandii O, Salmonella enterica [Mayer 1965, Kimata 1966, Lindqvist 1994]
- CTP + alpha-D-glucose 1-phosphate <=> diphosphate + CDPglucose (no substrates in the reverse reaction: GDPglucose); Salmonella enterica subsp. enterica serovar Paratyphi A, Azotobacter vinelandii [Mayer 1965, Kimata 1966]
- CTP + alpha-D-glucose 1-phosphate <=> diphosphate + CDPglucose (no substrates in the reverse reaction: UDPgalactose, UDP-D-mannose, UDP-N-acetyl-D-glucosamine, dTDP-L-rhamnose); Salmonella enterica [Lindqvist 1994]
- CTP + alpha-D-glucose 1-phosphate <=> diphosphate + CDPglucose (specific for base and sugar); Salmonella enterica subsp. enterica serovar Paratyphi A [Mayer 1965]
- CTP + alpha-D-xylose 1-phosphate -> diphosphate + CDPxylose (poor substrate); Salmonella enterica [Lindqvist 1994]
- CTP + D-glucosamine 1-phosphate -> diphosphate + CDPglucosamine (reaction at about 15% the rate with glucose 1-phosphate); Salmonella enterica [Lindqvist 1994]
- CTP + D-glucosamine 1-phosphate -> diphosphate + CDPglucosamine (reaction at about 25% the rate with glucose 1-phosphate); Azotobacter vinelandii [Kimata 1966]
- diphosphate + CDP-glucose -> CTP + alpha-D-glucose 1-phosphate; Azotobacter vinelandii, Yersinia pseudotuberculosis [Kimata 1966, Rubenstein 1974]
- UTP + alpha-D-glucose 1-phosphate -> diphosphate + UDP-glucose; Salmonella enterica subsp. enterica serovar Typhi [Koropatkin 2005]
- UTP + alpha-D-glucose 1-phosphate -> diphosphate + UDP-glucose (poor substrate); Salmonella enterica [Lindqvist 1994]

Metals and ions:
- no activation by Cu2+; Yersinia pseudotuberculosis [Rubenstein 1974, Thorson 1994]
- no activation by Ni2+; Azotobacter vinelandii, Yersinia pseudotuberculosis [Kimata 1966, Rubenstein 1974, Thorson 1994]
- Co2+ (requirement, CDPglucose synthesis and diphosphorolysis); Yersinia pseudotuberculosis [Rubenstein 1974]
- Co2+ (with decreasing order of efficiency in CDPglucose synthesis: Co2+, Mn2+, Mg2+ can replace Mg2+ in diphosphorolysis); Yersinia pseudotuberculosis [Rubenstein 1974]
- Co2+ (with decreasing order of efficiency: Co2+, Mn2+, Mg2+, mixture of Mn2+ and Mg2+); Yersinia pseudotuberculosis [Thorson 1994]
- Mg2+ (can replace Co2+ in diphosphorolysis); Yersinia pseudotuberculosis [Rubenstein 1974]
- Mg2+ (maximal reaction rates at molar ratios of MgCl2:diphosphate or MgCl2:CTP of 2:1); Azotobacter vinelandii [Kimata 1966]
- Mg2+ (optimal concentration: 3 mM MgCl2); Salmonella enterica subsp. enterica serovar Paratyphi A [Mayer 1965]
- Mg2+ (requirement); Salmonella enterica subsp. enterica serovar Paratyphi A, Azotobacter vinelandii, Yersinia pseudotuberculosis [Mayer 1965, Kimata 1966, Rubenstein 1974]
- Mg2+ (with decreasing order of efficiency in CDPglucose synthesis: Co2+, Mn2+, Mg2+); Yersinia pseudotuberculosis [Rubenstein 1974]
- Mg2+ (with decreasing order of efficiency: Co2+, Mn2+, Mg2+, mixture of Mn2+ and Mg2+); Yersinia pseudotuberculosis [Thorson 1994]
- Mn2+ (can replace Mg2+ with 87% efficiency); Azotobacter vinelandii [Kimata 1966]
- Mn2+ (requirement); Azotobacter vinelandii, Yersinia pseudotuberculosis [Kimata 1966, Rubenstein 1974]
- Mn2+ (with decreasing order of efficiency in CDPglucose synthesis: Co2+, Mn2+, Mg2+, less effective in diphosphorolysis); Yersinia pseudotuberculosis [Rubenstein 1974]
- Mn2+ (with decreasing order of efficiency: Co2+, Mn2+, Mg2+, mixture of Mn2+ and Mg2+); Yersinia pseudotuberculosis [Thorson 1994]

Activators (+):
- no activation by dTDP-L-rhamnose, dTDP-4-amino-4,6-dideoxy-D-glucose and its N-acetyl-derivative, UDP-D-galactose, UDP-D-glucuronic acid, UDP-N-acetyl-D-glucosamine, GDP-D-mannose, D-glucose 6-phosphate, D-glucose 1,6-diphosphate, D-galactose 1-phosphate, D-glucosamine 1-phosphate, D-mannose 1-phosphate, N-acetyl-D-glucosamine 1-phosphate, D-fructose 6-phosphate, D-fructose 1,6-diphosphate, D-ribitol 5-phosphate, L-glycerol 3-phosphate, phosphoenolpyruvate, pyruvate, ADP, AMP, GMP, UMP, beta-NAD+ or beta-NADP+; Azotobacter vinelandii [Kimata 1966]

Inhibitors (-):
- little or no inhibition by CDPethanolamine, CDPcholine, dTTPglucose, UDP-D-glucosamine, dCTP, dCDP, dTMP, dAMP, dGMP, dCMP, dTDP-L-rhamnose, dTDP-4-amino-4,6-dideoxy-D-glucose and its N-acetyl-derivative, UDP-D-galactose, UDP-D-glucuronic acid, UDP-N-acetyl-D-glucosamine, GDP-D-mannose, D-glucose 6-phosphate, D-glucose 1,6-diphosphate, D-galactose 1-phosphate, D-glucosamine 1-phosphate, D-mannose 1-phosphate, N-acetyl-D-glucosamine 1-phosphate, D-fructose 6-phosphate, D-fructose 1,6-diphosphate, D-ribitol 5-phosphate, L-glycerol 3-phosphate, phosphoenolpyruvate, pyruvate, ADP, AMP, GMP, UMP, beta-NAD+ or beta-NADP+; little or no inhibition by CMP, GDPglucose, UDPglucose, dTDPglucose; Azotobacter vinelandii [Kimata 1966]
- little or no inhibition by CMP, GDPglucose, UDPglucose, dTDPglucose; no inhibition by NaF, diphosphatase, 2-mercaptoethanol, paratose, CTP; Salmonella enterica subsp. enterica serovar Paratyphi A [Mayer 1965]
- no inhibition by abequose; Yersinia pseudotuberculosis [Rubenstein 1974]
- ADPglucose (weak); Azotobacter vinelandii [Kimata 1966]
- ATP; Azotobacter vinelandii [Kimata 1966]
- CDP (weak); Azotobacter vinelandii [Kimata 1966]
- CDP-2-O-methyldeoxyaldose; Azotobacter vinelandii [Kimata 1966]
- CDP-4-keto-6-deoxy-D-glucose; Yersinia pseudotuberculosis [Rubenstein 1974]
- CDP-ascarylose (synonym: 3,6-dideoxy-L-mannose, strong, kinetics); Yersinia pseudotuberculosis [Rubenstein 1974]
- CDP-D-fucose/CDP-6-deoxy-D-glucose mixture; Yersinia pseudotuberculosis [Rubenstein 1974]
- CDP-D-galactose (weak); Azotobacter vinelandii [Kimata 1966]
- CDPabequose (synonym: 3,6-dideoxy-D-galactose, strong); Yersinia pseudotuberculosis [Rubenstein 1974]
- CDPglucose (product inhibition, competitive with respect to CTP, kinetics); Azotobacter vinelandii, Salmonella enterica [Kimata 1966, Lindqvist 1994]
- CDPparatose (synonym: 3,6-dideoxy-D-glucose, feed-back inhibition, CDPglucose partially reverses, maximal inhibition at 0.6 mM); Salmonella enterica subsp. enterica serovar Paratyphi A [Mayer 1965]
- dADP (weak); Azotobacter vinelandii [Kimata 1966]
- dATP; Azotobacter vinelandii [Kimata 1966]
- dGTP; Azotobacter vinelandii [Kimata 1966]
- diphosphate (product inhibition, kinetics); Azotobacter vinelandii, Salmonella enterica [Kimata 1966, Lindqvist 1994]
- dTDP (weak); Azotobacter vinelandii [Kimata 1966]
- dTTP (strong, competitive with CTP, kinetics); Azotobacter vinelandii [Kimata 1966]
- GTP; Azotobacter vinelandii [Kimata 1966]
- phosphate (weak); Azotobacter vinelandii [Kimata 1966]
- UTP; Azotobacter vinelandii [Kimata 1966]

Ki:
- 0.04 mM for dTTP (pH 8.5, 37°C); Azotobacter vinelandii [Kimata 1966]
- 0.3 mM for diphosphate (pH 8.5, 37°C); Azotobacter vinelandii [Kimata 1966]
- 0.35 mM for CDPglucose (pH 8.5, 37°C); Azotobacter vinelandii [Kimata 1966]

KM:
- 0.011 mM for CDP-glucose; Salmonella enterica subsp. enterica serovar Typhi [Koropatkin 2005]
- 0.015 mM for CDPglucose (pH 8, 37°C); Salmonella enterica subsp. enterica serovar Paratyphi A [Mayer 1965]
- 0.034 mM for CTP (pH 8, 37°C); Salmonella enterica subsp. enterica serovar Paratyphi A [Mayer 1965]
- 0.044 mM for CTP; Streptomyces glaucescens [Beyer 1998]
- 0.052 mM for alpha-D-glucose 1-phosphate; Salmonella enterica subsp. enterica serovar Typhi [Koropatkin 2005]
- 0.067 mM for diphosphate; Salmonella enterica subsp. enterica serovar Typhi [Koropatkin 2005]
- 0.079 mM for alpha-D-glucose 1-phosphate (pH 7.5, 37°C); Yersinia pseudotuberculosis [Thorson 1994]
- 0.082 mM for CTP (pH 7.5, 37°C); Yersinia pseudotuberculosis [Thorson 1994]
- 0.09 mM for alpha-D-glucose 1-phosphate (pH 8, 37°C); Salmonella enterica subsp. enterica serovar Paratyphi A [Mayer 1965]
- 0.1 mM for diphosphate (pH 8, 37°C); Salmonella enterica subsp. enterica serovar Paratyphi A [Mayer 1965]
- 0.11 mM for alpha-D-glucose-1-phosphate (pH 7.5, 30°C); Yersinia pseudotuberculosis [Rubenstein 1974]
- 0.11 mM for CTP (pH 7.5, 30°C); Yersinia pseudotuberculosis [Rubenstein 1974]
- 0.11 mM for CTP (pH 8, 37°C); Salmonella enterica [Lindqvist 1994]
- 0.142 mM for CTP; Streptomyces sp. 139 [Qi 2009]
- 0.148 mM for CTP; Salmonella enterica subsp. enterica serovar Typhi [Koropatkin 2005]
- 0.195 mM for alpha-D-glucose 1-phosphate; Streptomyces glaucescens [Beyer 1998]
- 0.28 mM for CTP (pH 8, 37°C); Salmonella enterica [Lindqvist 1994]
- 0.41 mM for CDP-D-glucose (pH 7.5, 30°C, Mg2+ as cation); Yersinia pseudotuberculosis [Rubenstein 1974]
- 0.429 mM for alpha-D-glucose 1-phosphate; Streptomyces sp. 139 [Qi 2009]
- 0.43 mM for diphosphate (diphosphate in form of magnesium diphosphate); Yersinia pseudotuberculosis [Rubenstein 1974]
- 0.43 mM for diphosphate (pH 7.5, 30°C); Yersinia pseudotuberculosis [Rubenstein 1974]
- 0.56 mM for diphosphate (diphosphate in form of magnesium diphosphate); Azotobacter vinelandii [Kimata 1966]
- 0.56 mM for diphosphate (pH 8.5, 37°C); Azotobacter vinelandii [Kimata 1966]
- 0.64 mM for alpha-D-glucose 1-phosphate (pH 8, 37°C); Salmonella enterica [Lindqvist 1994]
- 1.89 mM for diphosphate (pH 8, 37°C); Salmonella enterica [Lindqvist 1994]
- 2.535 mM for UDP-glucose; Salmonella enterica subsp. enterica serovar Typhi [Koropatkin 2005]
- 5 mM for D-glucosamine 1-phosphate (pH 8.5, 37°C); Azotobacter vinelandii [Kimata 1966]

Specific activity:
- 0.0375 µmol/min/mg; Azotobacter vinelandii [Kimata 1966]
- 0.143 µmol/min/mg; Yersinia pseudotuberculosis [Rubenstein 1974]
- 0.408 µmol/min/mg; Salmonella enterica subsp. enterica serovar Paratyphi A [Mayer 1965]
- 10.3 µmol/min/mg; Salmonella enterica [Lindqvist 1994]
- 2.51 µmol/min/mg; Yersinia pseudotuberculosis [Thorson 1994]

Subunits:
- x * 29035, calculated from amino acid composition deduced from nucleotide sequence, x * 31000, SDS-PAGE; Salmonella enterica [Lindqvist 1994]
- monomer (1 * 110000, SDS-PAGE); Yersinia pseudotuberculosis [Rubenstein 1974]
- tetramer (4 * 29000, SDS-PAGE); Yersinia pseudotuberculosis [Thorson 1994]

Molecular weight:
- 110000 Da (1 * 110000, SDS-PAGE); Yersinia pseudotuberculosis [Rubenstein 1974]
- 116000 Da (gel filtration); Yersinia pseudotuberculosis [Thorson 1994]
- 120000 Da (gel filtration); Yersinia pseudotuberculosis [Rubenstein 1974]
- 29000 Da (4 * 29000, SDS-PAGE); Yersinia pseudotuberculosis [Thorson 1994]
- 29035 Da (x * 29035, calculated from amino acid composition deduced from nucleotide sequence, x * 31000, SDS-PAGE); Salmonella enterica [Lindqvist 1994]
- 30900 Da (including 2.5 kDa of His-tag originated from pET30a, determined by SDS-PAGE); Streptomyces sp. 139 [Qi 2009]
- 31000 Da (x * 29035, calculated from amino acid composition deduced from nucleotide sequence, x * 31000, SDS-PAGE); Salmonella enterica [Lindqvist 1994]

pH optimum:
- 7-9; Yersinia pseudotuberculosis [Thorson 1994]
- 8; Salmonella enterica subsp. enterica serovar Paratyphi A [Mayer 1965]
- 8 (activity assay); Streptomyces sp. 139 [Qi 2009]
- 8-10 (broad, Mg2+ as activating cation); Yersinia pseudotuberculosis [Rubenstein 1974]
- 8.3 (diphosphorolysis); Azotobacter vinelandii [Kimata 1966]
- 8.5 (CDPglucose synthesis); Azotobacter vinelandii [Kimata 1966]

pH range:
- 6.2-9.5 (about half-maximal activity at pH 6.2 and about 70% of maximal activity at pH 9.5); Salmonella enterica subsp. enterica serovar Paratyphi A [Mayer 1965]

Temperature optimum:
- 30 °C (activity assay); Streptomyces sp. 139 [Qi 2009]
- 30 °C (assay at); Yersinia pseudotuberculosis [Rubenstein 1974]
- 37 °C (assay at); Salmonella enterica subsp. enterica serovar Paratyphi A, Azotobacter vinelandii, Salmonella enterica, Yersinia pseudotuberculosis [Mayer 1965, Kimata 1966, Lindqvist 1994, Thorson 1994]

pH stability:
- 6 (irreversible inactivation below pH 6); Yersinia pseudotuberculosis [Thorson 1994]
- 6.5 (rapid and irreversible inactivation below); Yersinia pseudotuberculosis [Rubenstein 1974]

Stability:
- during the latter stages of purification the enzyme preparation is quite unstable to cold room conditions over a period of 2 to 3 days; Yersinia pseudotuberculosis [Rubenstein 1974]
- Stable to repeated freeze-thawing; Yersinia pseudotuberculosis [Rubenstein 1974]

Storage:
- -18°C, in EDTA-containing Tris-HCl buffer, at least 1 year; Azotobacter vinelandii [Kimata 1966]
- -20°C, about 30% loss of activity within 1 month; Salmonella enterica subsp. enterica serovar Paratyphi A [Mayer 1965]
- -80°C stable for months with no loss of activity, freezing and thawing does not affect the enzyme activity; Yersinia pseudotuberculosis [Thorson 1994]
- 4°C stable for days; Yersinia pseudotuberculosis [Thorson 1994]
- frozen, 2-3 months stable; Yersinia pseudotuberculosis [Rubenstein 1974]

Crystal structure:
- hanging-drop vapour-diffusion method, crystallized in the presence of its product, CDP-glucose. Enzyme exists as a fully integrated hexamer with 32-point group symmetry; Salmonella enterica subsp. enterica serovar Typhi [Koropatkin 2004]
- hanging-drop vapour-diffusion method.The structure of the enzyme with bound MgCTP reveals that the binding pocket for the nucleotide is contained within one subunit rather than shared between two. Key side chains involved in nucleotide binding include Thr14, Arg15, Lys25, and Arg111; Salmonella enterica subsp. enterica serovar Typhi [Koropatkin 2005]

Cloning:
- expression in Escherichia coli; Salmonella enterica subsp. enterica serovar Typhi [Koropatkin 2004]
- the ste17 gene coding region is cloned into the plasmid pET30a for expression in Escherichia coli BL21 cells; Streptomyces sp. 139 [Qi 2009]

Purification:
- on a Ni-NTA His-Bind resin column; Streptomyces sp. 139 [Qi 2009]
- partial; Azotobacter vinelandii [Kimata 1966]
- recombinant enzyme; Salmonella enterica subsp. enterica serovar Typhi [Koropatkin 2004]

Application:
- medicine (ebosin is an exopolysaccharide with antagonist activity for interleukin-1 receptor in vitro and remarkable anti-rheumatic arthritis activity in vivo); Streptomyces sp. 139 [Qi 2009]

Enzyme: EC 2.7.7.33: glucose-1-phosphate cytidylyltransferase.
Class: Transferases > Transferring phosphorus-containing groups > Nucleotidyltransferases
Synonyms: alpha-D-glucose-1-phosphate cytidylyltransferase, CDP-D-glucose synthase, CDP-glucose pyrophosphorylase, CDPglucose pyrophosphorylase, cytidine diphosphate glucose pyrophosphorylase, cytidine diphosphate-D-glucose pyrophosphorylase, cytidine diphosphoglucose pyrophosphorylase, cytidylyltransferase, glucose 1-phosphate
KEGG pathways: Amino sugar and nucleotide sugar metabolism; Biosynthesis of secondary metabolites; Galactose metabolism; Glycerolipid metabolism; Pentose and glucuronate interconversions; Starch and sucrose metabolism
MetaCyc pathways: CDP-4-dehydro-3,6-dideoxy-D-glucose biosynthesis; CDP-6-deoxy-D-gulose biosynthesis; UDP-alpha-D-glucose biosynthesis; stachyose degradation; streptomycin biosynthesis; sucrose biosynthesis II; sucrose degradation II (sucrose synthase); type I lipoteichoic acid biosynthesis (S. aureus)
BRENDA pathways: degradation of hexoses; glycogen biosynthesis
Protein:
- Azotobacter vinelandii, Azotobacter vinelandii O, Streptomyces glaucescens, Streptomyces glaucescens GLA.0, Salmonella enterica subsp. enterica serovar Typhi [Kimata 1966, Beyer 1998, Koropatkin 2004, Koropatkin 2005]
- LT2, ecombinant, overproducing strain P9254; Salmonella enterica [Lindqvist 1994]
- strain a; Salmonella enterica subsp. enterica serovar Paratyphi A [Mayer 1965]
- streptomycin producing strain N2-3-11; no activity in Streptomyces griseus [Beyer 1998]
- type V, rough mutant, strain 25VO; Yersinia pseudotuberculosis [Rubenstein 1974]
- ascA (Q57430); Yersinia pseudotuberculosis [Thorson 1994]
- ste17 (Q8KN04); Streptomyces sp. 139 [Qi 2009]
Names used:
- alpha-D-glucose-1-phosphate cytidylyltransferase; Salmonella enterica subsp. enterica serovar Typhi, Streptomyces sp. 139 [Koropatkin 2004, Koropatkin 2005, Qi 2009]
- CDP-D-glucose synthase; Streptomyces sp. 139 [Qi 2009]

References:
[Mayer 1965] Mayer, R.M.; Ginsburg, V. Purification and properties of cytidine diphosphate D-glucose pyrophosphorylase from Salmonella paratyphi A (1965), J. Biol. Chem., 240, 1900-1904.
[Kimata 1966] Kimata, K.; Suzuki, S. Studies on cytidine diphosphate glucose pyrophosphorylase and related enzymes of Azotobacter vinelandii (1966), J. Biol. Chem., 241, 1099-1113.
[Rubenstein 1974] Rubenstein, P.A.; Strominger, J.L. Enzymatic synthesis of cytidine diphosphate 3,6-dideoxyhexosis. IX. Purification and properties of the cytidine diphosphate-D-glucose pyrophosphorylase from Pasteurella pseudotuberculosis. type V (1974), J. Biol. Chem., 249, 3789-3796.
[Lindqvist 1994] Lindqvist, L.; Kaiser, R.; Reeves, P.R.; Lindberg, A.A. Purification, characterization, and high performance liquid chromatography assay of Salmonella glucose-1-phosphate cytidylyltransferase from the cloned rfbF gene (1994), J. Biol. Chem., 269, 122-126.
[Beyer 1998] Beyer, S.; Mayer, G.; Piepersberg, W. The StrQ protein encoded in the gene cluster for 5'-hydroxystreptomycin of Streptomyces glaucescens GLA.0 is a alpha-D-glucose-1-phosphate cytidylyltransferase (CDP-D-glucose synthase) (1998), Eur. J. Biochem., 258, 1059-1067.
[Thorson 1994] Thorson, J.S.; Kelly, T.M.; Liu, H.W. Cloning, sequencing, and overexpression in Escherichia coli of the alpha-D-glucose-1-phosphate cytidylyltransferase gene isolated from Yersinia pseudotuberculosis (1994), J. Bacteriol., 176, 1840-1849.
[Koropatkin 2004] Koropatkin, N.M.; Holden, H.M. Molecular structure of alpha-D-glucose-1-phosphate cytidylyltransferase from Salmonella typhi (2004), J. Biol. Chem., 279, 44023-44029.
[Koropatkin 2005] Koropatkin, N.M.; Cleland, W.W.; Holden, H.M. Kinetic and structural analysis of alpha-D-glucose-1-phosphate cytidylyltransferase from Salmonella typhi (2005), J. Biol. Chem., 280, 10774-10780.
[Qi 2009] Qi, X.Q.; Sun, Q.L.; Bai, L.P.; Shan, J.J.; Zhang, Y.; Zhang, R.; Li, Y. Identification of alpha-D-glucose-1-phosphate cytidylyltransferase involved in Ebosin biosynthesis of Streptomyces sp. 139 (2009), Appl. Microbiol. Biotechnol., 83, 361-368.